sodium sulfate
Rattus norvegicus, Comparative Toxicogenomics Database, MeSH C012036

Effects on cell and tissue processes:
- sodium sulfate inhibits the reaction [sodium chlorate results in decreased cell migration], in Pulmonary Alveoli, Cells, Cultured (PMID 10926552)
